YNCG0017W (SGD:S000006711)
GO-CAM causal activity model. Organism: Saccharomyces cerevisiae S288C.

Annotated activities:
- YNCG0017W acts in translational elongation [curator inference: PMID 9023104]
- YNCG0017W has triplet codon-amino acid adaptor activity [match to sequence model: PMID 9023104]
Other statements:
- YNCG0017W (located in cytosol) [curator inference: PMID 9023104]